Data on one enzyme class from the literature (BRENDA) (part 5 of 12)
Reaction: acetyl-CoA + a malonyl-[acyl-carrier protein] = an acetoacetyl-[acyl-carrier protein] + CoA + CO2

Inhibitors (-) (continued):
- 3,6-dihydroxyflavone (i.e. YKAF01); Escherichia coli K-12 [Lee 2009b]
- 3-(1,4-dihydroxynaphthalene-2-sulfonyl)propanoic acid; Escherichia coli, Plasmodium falciparum [Alhamadsheh 2008]
- 3-(2-phenylethyl)-1,3-thiazolidin-2-one 1,1-dioxide (IC50: 0.0019 mM); Escherichia coli [Alhamadsheh 2007a]
- 3-(2-phenylethyl)-1,3-thiazolidin-2-one 1,1-dioxide (IC50: 0.0216 mM); Plasmodium falciparum [Alhamadsheh 2007a]
- 3-(2-phenylethyl)-1,3-thiazolidine-2-thione (IC50: 0.0555 mM); Plasmodium falciparum [Alhamadsheh 2007a]
- 3-(2-phenylethyl)-1,3-thiazolidine-2-thione (IC50: 0.1 mM, above); Escherichia coli [Alhamadsheh 2007a]
- 3-(2-phenylethyl)-1lambda6,3-thiazolidine-1,1,2-trione; Escherichia coli [Alhamadsheh 2008]
- 3-(3-phenoxybenzoylamino)pyridine-2-carboxylic acid (IC50 is 0.290 mM); Enterococcus faecalis [Nie 2005]
- 3-(3-phenoxybenzoylamino)thiophene-2-carboxylic acid (IC50 is 0.0101 mM); Enterococcus faecalis [Nie 2005]
- 3-(4-hydroxyphenyl)-1-(2,4,6-tri-hydroxyphenyl)propan-1-one (i.e. YKAF04, or 4,2',4',6'-tetrahydroxychalcone, or phloretin); Escherichia coli K-12 [Lee 2009b]
- 3-(4-phenoxybenzyl)-1,3-thiazolidin-2-one; Escherichia coli, Plasmodium falciparum [Alhamadsheh 2007a]
- 3-(4-phenoxybenzyl)-1,3-thiazolidin-2-one 1,1-dioxide; Escherichia coli, Plasmodium falciparum [Alhamadsheh 2007a]
- 3-(4-phenoxybenzyl)-1,3-thiazolidine-2-thione; Plasmodium falciparum [Alhamadsheh 2007a]
- 3-(biphenyl-4-ylmethyl)-1,3-thiazolidin-2-one (IC50: 0.0109 mM); Escherichia coli [Alhamadsheh 2007a]
- 3-(biphenyl-4-ylmethyl)-1,3-thiazolidin-2-one (IC50: 0.0671 mM); Plasmodium falciparum [Alhamadsheh 2007a]
- 3-(biphenyl-4-ylmethyl)-1,3-thiazolidin-2-one 1,1-dioxide (IC50: 0.0009 mM); Escherichia coli [Alhamadsheh 2007a]
- 3-(biphenyl-4-ylmethyl)-1,3-thiazolidin-2-one 1,1-dioxide (IC50: 0.0494 mM); Plasmodium falciparum [Alhamadsheh 2007a]
- 3-(biphenyl-4-ylmethyl)-1,3-thiazolidine-2-thione (IC50: 0.0053 mM; IC50: 0.0556 mM); Plasmodium falciparum [Alhamadsheh 2007a]
- 3-(biphenyl-4-ylmethyl)-1,3-thiazolidine-2-thione (IC50: 0.0177 mM; IC50: 0.1 mM, above); Escherichia coli [Alhamadsheh 2007a]
- 3-(pyridin-3-ylmethyl)-1,3-thiazolidin-2-one (IC50: 0.0207 mM); Escherichia coli [Alhamadsheh 2007a]
- 3-(pyridin-3-ylmethyl)-1,3-thiazolidin-2-one (IC50: 0.0784 mM); Plasmodium falciparum [Alhamadsheh 2007a]
- 3-(pyridin-3-ylmethyl)-1,3-thiazolidine-2-thione (IC50: 0.0734 mM); Plasmodium falciparum [Alhamadsheh 2007a]
- 3-(pyridin-3-ylmethyl)-1,3-thiazolidine-2-thione (IC50: 0.1 mM, above); Escherichia coli [Alhamadsheh 2007a]
- 3-[(1E)-N-(4-methyl-1,3-thiazol-2-yl)ethanehydrazonoyl]phenol (i.e. YKA3003); Escherichia coli K-12 [Lee 2009a]
- 3-[(3-phenoxybenzoyl)amino]thiophene-2-carboxylic acid; Enterococcus faecalis [Ashek 2007]
- 3-[(4'-cyclopentylbiphenyl-4-yl)methyl]-1,3-thiazolidin-2-one 1,1-dioxide (IC50: 0.0024 mM); Escherichia coli [Alhamadsheh 2007a]
- 3-[(4'-cyclopentylbiphenyl-4-yl)methyl]-1,3-thiazolidin-2-one 1,1-dioxide (IC50: 0.0108 mM); Plasmodium falciparum [Alhamadsheh 2007a]
- 3-[(4-aminophenyl)sulfonyl]-5-methylbenzene-1,2-diol; Plasmodium falciparum [Lee 2009c]
- 3-[(4-phenoxyphenyl)methyl]-1,3-thiazolidin-2-one; Escherichia coli [Alhamadsheh 2008]
- 3-[(4-phenoxyphenyl)methyl]-1lambda6,3-thiazolidine-1,1,2-trione; Escherichia coli [Alhamadsheh 2008]
- 3-[2-(3,4-dihydroxyphenyl)-1-methyl-2-oxoethyl]-6,7-dimethoxy-2-benzofuran-1(3H)-one (i.e. YKA3001); Escherichia coli K-12 [Lee 2009a]
- 3-[3-[(2-carboxycyclohexyl)carbamoyl]phenoxy]benzoic acid; Enterococcus faecalis, Escherichia coli, Neisseria meningitidis, Staphylococcus aureus, Streptococcus pneumoniae, Streptococcus pyogenes [Singh 2008]
- 3-[4-(4-cyclopentylphenoxy)benzyl]-1,3-thiazolidin-2-one; Escherichia coli, Plasmodium falciparum [Alhamadsheh 2007a]
- 3-[4-(4-cyclopentylphenoxy)benzyl]-1,3-thiazolidin-2-one 1,1-dioxide; Escherichia coli, Plasmodium falciparum [Alhamadsheh 2007a]
- 3-[4-(4-cyclopentylphenoxy)benzyl]-1,3-thiazolidine-2-thione; Escherichia coli, Plasmodium falciparum [Alhamadsheh 2007a]
- 3-[[(3-phenoxyphenyl)carbonyl]amino]piperidine-2-carboxylic acid; Enterococcus faecalis, Escherichia coli, Neisseria meningitidis, Staphylococcus aureus, Streptococcus pneumoniae, Streptococcus pyogenes [Singh 2008]
- 3-[[4-(4-cyclopentylphenoxy)phenyl]methyl]-1,3-thiazolidin-2-one; Escherichia coli [Alhamadsheh 2008]
- 3-[[4-(4-cyclopentylphenoxy)phenyl]methyl]-1,3-thiazolidine-2-thione; Escherichia coli [Alhamadsheh 2008]
- 3-[[4-(4-cyclopentylphenoxy)phenyl]methyl]-1lambda6,3-thiazolidine-1,1,2-trione; Escherichia coli [Alhamadsheh 2008]
- 3-benzyl-1,3-thiazolidin-2-one (IC50: 0.0137 mM); Escherichia coli [Alhamadsheh 2007a]
- 3-benzyl-1,3-thiazolidin-2-one (IC50: 0.0909 mM); Plasmodium falciparum [Alhamadsheh 2007a]
- 3-benzyl-1,3-thiazolidin-2-one 1,1-dioxide (IC50: 0.0011 mM); Escherichia coli [Alhamadsheh 2007a]
- 3-benzyl-1,3-thiazolidin-2-one 1,1-dioxide (IC50: 0.0676 mM); Plasmodium falciparum [Alhamadsheh 2007a]
- 3-benzyl-1,3-thiazolidine-2-thione (IC50: 0.0616 mM); Plasmodium falciparum [Alhamadsheh 2007a]
- 3-benzyl-1,3-thiazolidine-2-thione (IC50: 0.1 mM, above); Escherichia coli [Alhamadsheh 2007a]
- 3-benzyl-1lambda6,3-thiazolidine-1,1,2-trione; Escherichia coli [Alhamadsheh 2008]
- 3-bromo-N-(4-phenyl-1,3-thiazol-2-yl)benzamide; Escherichia coli [Li 2014]
- 3-bromo-N-[4-(4-bromophenyl)-1,3-thiazol-2-yl]benzamide (fitting 3-bromo-N-[4-(4-bromophenyl)-1,3-thiazol-2-yl]benzamide into the active site of Escherichia coli FabH,PDB ID 3IL9); Escherichia coli [Li 2014]
- 3-chloro-N-(4-phenyl-1,3-thiazol-2-yl)benzamide; Escherichia coli [Li 2014]
- 3-diethylsulfamoyl-4-fluorobenzoic acid; Enterococcus faecalis [Nie 2005]
- 3-diethylsulfamoyl-4-methoxybenzoic acid; Enterococcus faecalis [Nie 2005]
- 3-ethoxy-N-(4-phenyl-1,3-thiazol-2-yl)benzamide; Escherichia coli [Li 2014]
- 3-methoxy-N-(4-phenyl-1,3-thiazol-2-yl)benzamide; Escherichia coli [Li 2014]
- 3-methyl-1,3-thiazolidin-2-one 1,1-dioxide (IC50: 0.1 mM, above); Escherichia coli, Plasmodium falciparum [Alhamadsheh 2007a]
- 3-methyl-1,3-thiazolidine-2-thione (IC50: 0.1 mM, above); Escherichia coli, Plasmodium falciparum [Alhamadsheh 2007a]
- 3-propyl-1,3-thiazolidin-2-one 1,1-dioxide (IC50: 0.1 mM, above); Escherichia coli, Plasmodium falciparum [Alhamadsheh 2007a]
- 3-propyl-1,3-thiazolidine-2-thione (IC50: 0.1 mM, above); Escherichia coli, Plasmodium falciparum [Alhamadsheh 2007a]
- 4'-(2-carboxyphenylcarbamoyl)-2'-phenoxybiphenyl-4-carboxylic acid (IC50 is 0.0021 mM); Enterococcus faecalis [Nie 2005]
- 4'-[(2-carboxycyclohexyl)carbamoyl]-2'-phenoxybiphenyl-4-carboxylic acid; Enterococcus faecalis, Escherichia coli, Neisseria meningitidis, Staphylococcus aureus, Streptococcus pneumoniae, Streptococcus pyogenes [Singh 2008]
- 4'-[(3-hydroxy-2,4-dimethyl-5-oxo-2,5-dihydrothiophen-2-yl)methyl]biphenyl-4-carboxylic acid; Mycobacterium tuberculosis [Al-Balas 2009]
- 4,4'-disulfanediylbis(2,3,6-trichlorophenol); Plasmodium falciparum [Lee 2009c]
- 4,4'-sulfanediyldibenzene-1,3-diol; Plasmodium falciparum [Lee 2009c]
- 4,4'-sulfonylbis(3-chloroaniline); Plasmodium falciparum [Lee 2009c]
- 4,5-dichloro-1,2-dithiole-3-one (IC50 is 0.00016 mM); Staphylococcus aureus [He 2004]
- 4,5-dichloro-1,2-dithiole-3-one (IC50 is 0.002 mM); Escherichia coli [He 2004]
- 4,5-dichloro-3H-1,2-dithiol-3-one; Staphylococcus aureus, Escherichia coli [Castillo 2008, Wang 2013]
- 4,5-dichloro-3H-1,2-dithiol-3-one (HR45); Escherichia coli [Zhou 2017]
- 4,5-dichloro-3H-1,2-dithiole-3-thione; Staphylococcus aureus [Castillo 2008]
- 4-(3,4-dichlorophenyl)-2-[(2E)-2-[(4-fluorophenyl)methylidene]hydrazino]-1,3-thiazole; Escherichia coli [BRENDA reference 702601]
- 4-(3,4-dichlorophenyl)-2-[(2E)-2-[(4-methoxyphenyl)methylidene]hydrazino]-1,3-thiazole; Escherichia coli [BRENDA reference 702601]
- 4-(3,4-dichlorophenyl)-2-[(2E)-2-[(4-methylphenyl)methylidene]hydrazino]-1,3-thiazole; Escherichia coli [BRENDA reference 702601]
- 4-(4-biphenyl-4-ylcyclohexyl)-1,3-thiazolidin-2-one (IC50: 0.0111 mM); Plasmodium falciparum [Alhamadsheh 2007a]
- 4-(4-biphenyl-4-ylcyclohexyl)-1,3-thiazolidin-2-one (IC50: 0.0144 mM); Escherichia coli [Alhamadsheh 2007a]
- 4-(4-biphenyl-4-ylcyclohexyl)-1,3-thiazolidine-2-thione (IC50: 0.0053 mM); Plasmodium falciparum [Alhamadsheh 2007a]
- 4-(4-biphenyl-4-ylcyclohexyl)-1,3-thiazolidine-2-thione (IC50: 0.0177 mM); Escherichia coli [Alhamadsheh 2007a]
- 4-(4-chlorophenyl)-2-[(2E)-2-[(4-chlorophenyl)methylidene]hydrazino]-1,3-thiazole; Escherichia coli [BRENDA reference 702601]
- 4-(4-chlorophenyl)-2-[(2E)-2-[(4-fluorophenyl)methylidene]hydrazino]-1,3-thiazole; Escherichia coli [BRENDA reference 702601]
- 4-(4-chlorophenyl)-2-[(2E)-2-[(4-methoxyphenyl)methylidene]hydrazino]-1,3-thiazole; Escherichia coli [BRENDA reference 702601]
- 4-(4-chlorophenyl)-2-[(2E)-2-[(4-methylphenyl)methylidene]hydrazino]-1,3-thiazole; Escherichia coli [BRENDA reference 702601]
- 4-[(1Z)-N,2-bis(4-chlorophenyl)ethanimidoyl]benzene-1,3-diol; Escherichia coli [Song 2014, Wang 2013]
- 4-[(E)-(cyclohexylimino)methyl]benzene-1,3-diol; Escherichia coli [Song 2014]
- 4-[(E)-(cyclohexylimino)methyl]benzene-1,3-diol (i.e. YKA3013); Escherichia coli K-12 [Lee 2009a]
- 4-[(E)-[2-[5-(trifluoromethyl)pyridin-2-yl]hydrazinylidene]methyl]benzene-1,3-diol; Escherichia coli [Song 2014]
- 4-[(Z)-(cyclohexylimino)methyl]benzene-1,3-diol (YKAs3003); Escherichia coli [Zhou 2017]
- 4-[3-[(2-carboxycyclohexyl)carbamoyl]phenoxy]benzoic acid; Enterococcus faecalis, Escherichia coli, Neisseria meningitidis, Staphylococcus aureus, Streptococcus pneumoniae, Streptococcus pyogenes [Singh 2008]
- 4-amino-N-(5,6-dimethoxypyrimidin-4-yl)benzenesulfonamide; Plasmodium falciparum [Lee 2009c]
- 4-bromo-2-[(E)-[(4-phenyl-1,3-thiazol-2-yl)hydrazono]methyl]phenol; Escherichia coli [BRENDA reference 702601]
- 4-bromo-2-[(E)-[2-[4-(4-chlorophenyl)-1,3-thiazol-2-yl]hydrazinylidene]methyl]phenol; Escherichia coli [Song 2014]
- 4-bromo-2-[(E)-[[4-(3,4-dichlorophenyl)-1,3-thiazol-2-yl]hydrazono]methyl]phenol; Escherichia coli [BRENDA reference 702601]
- 4-bromo-2-[(E)-[[4-(4-chlorophenyl)-1,3-thiazol-2-yl]hydrazono]methyl]phenol; Escherichia coli [BRENDA reference 702601]
- 4-bromo-3-diethylsulfamoylbenzoic acid; Enterococcus faecalis [Nie 2005]
- 4-bromo-3-phenoxybenzoic acid; Enterococcus faecalis [Nie 2005]
- 4-bromo-N-(4-phenyl-1,3-thiazol-2-yl)benzamide; Escherichia coli [Li 2014]
- 4-bromo-N-[4-(4-bromophenyl)-1,3-thiazol-2-yl]benzamide; Escherichia coli [Li 2014]
- 4-chloro-2-[(4-hydroxyphenyl)sulfonyl]phenol; Plasmodium falciparum [Lee 2009c]
- 4-chloro-2-[(E)-[(4-phenyl-1,3-thiazol-2-yl)hydrazono]methyl]phenol; Escherichia coli [BRENDA reference 702601]
- 4-chloro-2-[(E)-[[4-(3,4-dichlorophenyl)-1,3-thiazol-2-yl]hydrazono]methyl]phenol; Escherichia coli [BRENDA reference 702601]
- 4-chloro-2-[(E)-[[4-(4-chlorophenyl)-1,3-thiazol-2-yl]hydrazono]methyl]phenol; Escherichia coli [BRENDA reference 702601]
- 4-chloro-N-(4-phenyl-1,3-thiazol-2-yl)benzamide; Escherichia coli [Li 2014]
- 4-fluoro-2-[(E)-[[2-(4-hydroxyphenyl)ethyl]imino]methyl]phenol; Escherichia coli [Song 2014, Wang 2013]
- 4-fluoro-3-phenoxybenzoic acid; Enterococcus faecalis [Nie 2005]
- 4-fluoro-N-(4-phenyl-1,3-thiazol-2-yl)benzamide; Escherichia coli [Li 2014]
- 4-methylphenyl naphthalen-2-yl sulfone; Plasmodium falciparum [Lee 2009c]
- 4-methylphenyl phenyl sulfone; Plasmodium falciparum [Lee 2009c]
- 4-phenyl-5-phenylimino-[1,2,4]dithiazolidin-3-one (CAS-No. 5338-82-9, IC50 is 0.00078 mM); Staphylococcus aureus [He 2002]
- 5-[(2,6-dichlorobenzyl)oxy]-1-(4-methoxybenzyl)-1H-indole-2-carboxylic acid; Francisella tularensis subsp. holarctica [Wen 2009]
- 5-[(2,6-dichlorobenzyl)oxy]-1-[(6-methyl-1,3-benzodioxol-5-yl)methyl]-1H-indole-2-carboxylic acid; Escherichia coli [Wang 2013]
- 5-[(2,6-dichlorobenzyl)oxy]-1-[4-(trifluoromethyl)benzyl]-1H-indole-2-carboxylic acid (an indole derivative, inhibits FabH by 98% at 0.0375 mM); Francisella tularensis subsp. holarctica [Wen 2009]
- 5-[(2-bromobenzyl)oxy]-1-(4-methoxybenzyl)-1H-indole-2-carboxylic acid; Francisella tularensis subsp. holarctica [Wen 2009]
- 5-[(2-bromobenzyl)oxy]-1-[4-(trifluoromethyl)benzyl]-1H-indole-2-carboxylic acid (an indole derivative, inhibits FabH by 80% at 0.040 mM); Francisella tularensis subsp. holarctica [Wen 2009]
- 5-[(4-methoxybenzyl)oxy]-1-[4-(trifluoromethyl)benzyl]-1H-indole-2-carboxylic acid; Francisella tularensis subsp. holarctica [Wen 2009]
- 5-[[2-fluoro-6-(trifluoromethyl)benzyl]oxy]-1-[4-(trifluoromethyl)benzyl]-1H-indole-2-carboxylic acid; Francisella tularensis subsp. holarctica [Wen 2009]
- 5-[[4-(hydroxyamino)phenyl]sulfonyl]-1,3-thiazol-2-amine; Plasmodium falciparum [Lee 2009c]
- 5-benzyl-2-(2-bromoacetamido)thiazole-4-carboxylic acid; Mycobacterium tuberculosis [Al-Balas 2009]
- 5-chloro-1,2-dithiole-3-ones (binding mode, structural features for optimal complex formation, inhibition potencies of derivatives, the derivatives differ in case of reversibility of the inhibition dependent on the substituting groups, overview); Escherichia coli, Staphylococcus aureus [He 2004]
- 5-chloro-1,2-dithiole-3-thiones (binding mode, structural features for optimal complex formation, inhibition potencies of derivatives, the derivatives differ in case of reversibility of the inhibition dependent on the substituting groups, overview); Escherichia coli, Staphylococcus aureus [He 2004]
- 5-chloro-4-phenyl-3H-1,2-dithiol-3-one; Staphylococcus aureus [Castillo 2008]
- 5-chloro-4-phenyl-[1,2]-dithiol-3-one (CAS-No. 2425-05-0, IC50 is 0.0019 mM); Staphylococcus aureus [He 2002]
- 5-ethyl-4-fluoro-2-[(2-fluoropyridin-3-yl)oxy]phenol; Escherichia coli [Wang 2013]
- 5-hydroxy-2-phenyl-7-(2-(piperazin-1-yl)ethoxy)-4H-chromen-4-one (a chrysine derivative, strong inhibition with MIC of 0.001560.00625 mg/ml, molecular docking simulation and determination of inhibitor binding structure at the active site, overview); Escherichia coli [Li 2009]
- 5-hydroxy-2-phenyl-7-(2-(piperidin-1-yl)ethoxy)-4H-chromen-4-one; Escherichia coli [Li 2009]
- 5-hydroxy-2-phenyl-7-(2-(pyrrolidin-1-yl)ethoxy)-4H-chromen-4-one; Escherichia coli [Li 2009]
- 5-hydroxy-2-phenyl-7-(3-(2-hydroxyethylamino)propoxy)-4H-chromen-4-one; Escherichia coli [Li 2009]
- 5-hydroxy-2-phenyl-7-(3-(piperazin-1-yl)propoxy)-4H-chromen-4-one; Escherichia coli [Li 2009]
- 5-hydroxy-2-phenyl-7-(3-(propylamino)propoxy)-4H-chromen-4-one; Escherichia coli [Li 2009]
- 5-hydroxy-2-phenyl-7-[3-(pyrrolidin-1-yl)propoxy]-2,3-dihydro-4H-chromen-4-one (a strong inhibitor, interacts with Escherichia coli FabH via a hydrogen bond between its 5-hydroxy group and the amino hydrogen of Asn247 and a hydrophobic interaction between the pyrrolidine moiety at the C7 position and Asn274, Ile 156, Phe157, and Met2); Escherichia coli [Wang 2013]
- 5-hydroxy-7-(2-(4-methylpiperazin-1-yl)ethoxy)-2-phenyl-4H-chromen-4-one; Escherichia coli [Li 2009]
- 5-hydroxy-7-(3-(4-methylpiperazin-1-yl)propoxy)-2-phenyl-4H-chromen-4-one; Escherichia coli [Li 2009]
- 6-[(2,6-dichlorophenyl)methoxy]-3-(phenylsulfanyl)-1H-indole-2-carboxylic acid (SB418011); Escherichia coli [Zhou 2017]
- 6-amino-2-hydroxy-2,5-dimethylhexanamide; Plasmodium falciparum [Lee 2009c]
- 7-(2-(dibutylamino)ethoxy)-5-hydroxy-2-phenyl-4H-chromen-4-one; Escherichia coli [Li 2009]
- 7-(2-(diethylamino)ethoxy)-5-hydroxy-2-phenyl-4H-chromen-4-one; Escherichia coli [Li 2009]
- 7-(2-(dipropylamino)ethoxy)-5-hydroxy-2-phenyl-4H-chromen-4-one; Escherichia coli [Li 2009]
- 7-(2-(propylamino)ethoxy)-5-hydroxy-2-phenyl-4H-chromen-4-one; Escherichia coli [Li 2009]
- 7-(3-(dibutylamino)propoxy)-5-hydroxy-2-phenyl-4H-chromen-4-one; Escherichia coli [Li 2009]
- 7-(3-(diethylamino)propoxy)-5-hydroxy-2-phenyl-4H-chromen-4-one; Escherichia coli [Li 2009]
- 7-(3-(dipropylamino)propoxy)-5-hydroxy-2-phenyl-4H-chromen-4-one; Escherichia coli [Li 2009]
- 7-[(1E)-nonadec-1-en-1-yl]-3,4-dihydro-2H-1,5-benzodioxepine; Escherichia coli [Wang 2013]
- [4-(1,4-dihydroxynaphthalene-2-sulfonyl)phenyl]carbamic acid; Escherichia coli, Plasmodium falciparum [Alhamadsheh 2008]
- acetoxyanthecotulide; Escherichia coli [Wang 2013]
- acyl-[acyl-carrier protein] (mixed inhibition type, the enzyme is a target for fatty acid synthesis regulation by acyl-[acyl-carrier-protein], inhibitory potency increases with increasing chain length between C12 and C20); Escherichia coli [Heath 1996]
- ampicillin (inhibition of the recombinant enzyme in transformed Mycobacterium bovis strain BCG in vivo); Mycobacterium tuberculosis [Choi 2000b]
- anthecotulide; Escherichia coli [Wang 2013]
- arsenite (45% inhibition at 5 mM, 98% inhibition at 20 mM); Spinacia oleracea [Clough 1992]
- benzyl (E)-2-[(4-methylphenyl)sulfanyl]ethenyl sulfone; Plasmodium falciparum [Lee 2009c]
- bis(4-chlorophenyl)trisulfane; Plasmodium falciparum [Lee 2009c]
- bis(4-methylphenyl)trisulfane; Plasmodium falciparum [Lee 2009c]
- bis[4-(1-methylethyl)phenyl] sulfone; Plasmodium falciparum [Lee 2009c]
- butyryl-[acyl-carrier protein] (feed-back inhibition of the enzyme via decrease in affinity for acetyl-CoA, inhibition mechanism); Cuphea lanceolata [Brueck 1996]
- cerulenin; Staphylococcus aureus, Plasmodium falciparum, Shewanella oneidensis, Escherichia coli [He 2002, Du 2010, Meng 2018, Cao 2016]
- cerulenin (the IC50 is 0.2 mM); Streptococcus pneumoniae [Khandekar 2001]
- chrysine (i.e 1,5,7-dihydroxyflavone); Escherichia coli [Li 2009]
- Cinnamic acid; Escherichia coli [Zhang 2011]
- CoA methyldisulfide (CoA methyldisulfide shows rapid inhibition of one monomer of FabH through formation of a methyl disulfide conjugate. Reaction of the second subunit with either MeSSCoA or acetyl-CoA is much slower. In the presence of malonyl-ACP, the acylation rate of the second subunit is restored to that of the native FabH); Escherichia coli [Alhamadsheh 2007c]
- decanoyl-[acyl-carrier protein] (reversible, noncompetitive inhibition versus malonyl-[acyl-carrier-protein] and uncompetitive versus acetyl-CoA, IC50 is 0.00045 mM); Cuphea lanceolata [Brueck 1996]
- decanoyl-CoA (IC50 is 0.004 mM); Cuphea lanceolata [Brueck 1996]
- decyl-CoA disulfide; Mycobacterium tuberculosis [Alhamadsheh 2007b]
- design, synthesis and antibacterial activity studies of thiazole derivatives as potent ecKAS III inhibitors, inhibitor antibacterial activity against the respective Gram-negative and Gram-positive bacterial strains, overview; Escherichia coli [Cheng 2013]
- diphenyl sulfide; Plasmodium falciparum [Lee 2009c]
- Ethionamide (inhibition of the recombinant enzyme in transformed Mycobacterium bovis strain BCG in vivo); Mycobacterium tuberculosis [Choi 2000b]
- ethyl (2Z)-2-[4-(benzyloxy)phenyl]-3-[(4-methylphenyl)amino]prop-2-enoate (displays effective FabH inhibitory activity and excellent antibacterial activity against Gram-negative Escherichia coli. Binds to FabH through two interactions: a hydrogen bond between the N-H group and the side chain carbonyl group of Gly 209 and a hydro); Escherichia coli [Wang 2013]
- ethyl 4-methylpyridine-3-carboxylate; Plasmodium falciparum [Lee 2009c]
- FAS20013; Escherichia coli [Zhou 2017]
- hexanoyl-[acyl-carrier protein] (feed-back inhibition of the enzyme via decrease in affinity for acetyl-CoA, inhibition mechanism); Cuphea lanceolata [Brueck 1996]
- HR45; Escherichia coli [Zhou 2017]
- hydroxyanthecotulide; Escherichia coli [Wang 2013]
- isoniazid (inhibition of the recombinant enzyme in transformed Mycobacterium bovis strain BCG in vivo); Mycobacterium tuberculosis [Choi 2000b]
- isoxyl (inhibition of the recombinant enzyme in transformed Mycobacterium bovis strain BCG in vivo); Mycobacterium tuberculosis [Choi 2000b]
- kanamycin; Bacillus subtilis, Escherichia coli, Pseudomonas aeruginosa, Staphylococcus aureus [Wang 2013]
- kanamycin B; Escherichia coli [Cheng 2013, Li 2014]
- lauroyl-ACP (feedback inhibition; feedback inhibition); Cuphea wrightii [Abbadi 2000b]
- methyl 2-(2-bromoacetamido)-5-(3-chlorophenyl) thiazole-4-carboxylate; Mycobacterium tuberculosis [Al-Balas 2009]
- methyl 2-(2-bromoacetamido)-5-phenylthiazole-4-carboxylate; Mycobacterium tuberculosis [Al-Balas 2009]
- methyl 2-amino-5-benzylthiazole-4-carboxylate (MIC value is 240 nM); Mycobacterium tuberculosis [Al-Balas 2009]
- methyl 2-amino-5-methylthiazole-4-carboxylate (MIC value is 0.093 mM); Mycobacterium tuberculosis [Al-Balas 2009]
- methyl 4-bromo-3-hydroxybenzoate; Enterococcus faecalis [Nie 2005]
- methyl 5-benzyl-2-(2-bromoacetamido)thiazole-4-carboxylate; Mycobacterium tuberculosis [Al-Balas 2009]
- methyl-CoA disulfide; Escherichia coli [Alhamadsheh 2007b]
- methyl-CoA disulfide (inhibition mechanism involving enzyme residues His249 and Cys112, overview); Streptococcus gordonii [Shamim 2015]
- N'-[(1E,2E)-3-(2-fluorophenyl)prop-2-en-1-ylidene]-2,3-dihydro-1,4-benzodioxine 2-carbohydrazide; Escherichia coli [Song 2014]
- N'-[(1E,2E)-3-(2-fluorophenyl)prop-2-en-1-ylidene]-2,3-dihydro-1,4-benzodioxine-2-carbohydrazide; Escherichia coli [Song 2014]
- N'-[(1E,2E)-3-(2-fluorophenyl)prop-2-en-1-ylidene]-2,3-dihydro-1,4-benzodioxine-5-carbohydrazide; Bacillus subtilis, Escherichia coli, Pseudomonas aeruginosa, Staphylococcus aureus [Song 2014]
- N'-[(1E,2E)-3-(2-fluorophenyl)prop-2-en-1-ylidene]-2,3-dihydro-1,4-benzodioxine-6-carbohydrazide; Bacillus subtilis, Escherichia coli, Pseudomonas aeruginosa, Staphylococcus aureus [Song 2014]
- N'-[(1E,2E)-3-(2-methoxyphenyl)prop-2-en-1-ylidene]-2,3-dihydro-1,4-benzodioxine-2-carbohydrazide; Escherichia coli [Song 2014]
- N'-[(1E,2E)-3-(2-methoxyphenyl)prop-2-en-1-ylidene]-2,3-dihydro-1,4-benzodioxine-5-carbohydrazide; Bacillus subtilis, Escherichia coli, Pseudomonas aeruginosa, Staphylococcus aureus [Song 2014]
- N'-[(1E,2E)-3-(2-methoxyphenyl)prop-2-en-1-ylidene]-2,3-dihydro-1,4-benzodioxine-6-carbohydrazide; Bacillus subtilis, Escherichia coli, Pseudomonas aeruginosa, Staphylococcus aureus [Song 2014]
- N'-[(1E,2E)-3-(2-nitrophenyl)prop-2-en-1-ylidene]-2,3-dihydro-1,4-benzodioxine-2-carbohydrazide; Escherichia coli [Song 2014]
- N'-[(1E,2E)-3-(2-nitrophenyl)prop-2-en-1-ylidene]-2,3-dihydro-1,4-benzodioxine-5-carbohydrazide; Bacillus subtilis, Escherichia coli, Pseudomonas aeruginosa, Staphylococcus aureus [Song 2014]
- N'-[(1E,2E)-3-(2-nitrophenyl)prop-2-en-1-ylidene]-2,3-dihydro-1,4-benzodioxine-6-carbohydrazide; Bacillus subtilis, Escherichia coli, Pseudomonas aeruginosa, Staphylococcus aureus [Song 2014]
- N'-[(1E,2E)-3-(4-bromophenyl)prop-2-en-1-ylidene]-2,3-dihydro-1,4-benzodioxine-2-carbohydrazide; Escherichia coli [Song 2014]
- N'-[(1E,2E)-3-(4-bromophenyl)prop-2-en-1-ylidene]-2,3-dihydro-1,4-benzodioxine-5-carbohydrazide; Bacillus subtilis, Escherichia coli, Pseudomonas aeruginosa, Staphylococcus aureus [Song 2014]
- N'-[(1E,2E)-3-(4-bromophenyl)prop-2-en-1-ylidene]-2,3-dihydro-1,4-benzodioxine-6-carbohydrazide; Bacillus subtilis, Escherichia coli, Pseudomonas aeruginosa, Staphylococcus aureus [Song 2014]
- N'-[(1E,2E)-3-(4-methoxyphenyl)prop-2-en-1-ylidene]-2,3-dihydro-1,4-benzodioxine-2-carbohydrazide; Bacillus subtilis, Escherichia coli, Pseudomonas aeruginosa, Staphylococcus aureus [Song 2014]
- N'-[(1E,2E)-3-(4-methoxyphenyl)prop-2-en-1-ylidene]-2,3-dihydro-1,4-benzodioxine-5-carbohydrazide; Bacillus subtilis, Escherichia coli, Pseudomonas aeruginosa, Staphylococcus aureus [Song 2014]
- N'-[(1E,2E)-3-(4-methoxyphenyl)prop-2-en-1-ylidene]-2,3-dihydro-1,4-benzodioxine-6-carbohydrazide; Bacillus subtilis, Escherichia coli, Pseudomonas aeruginosa, Staphylococcus aureus [Song 2014]
- N'-[(1E,2E)-3-(4-nitrophenyl)prop-2-en-1-ylidene]-2,3-dihydro-1,4-benzodioxine-2-carbohydrazide; Bacillus subtilis, Escherichia coli, Pseudomonas aeruginosa, Staphylococcus aureus [Song 2014]
- N'-[(1E,2E)-3-(4-nitrophenyl)prop-2-en-1-ylidene]-2,3-dihydro-1,4-benzodioxine-5-carbohydrazide; Bacillus subtilis, Escherichia coli, Pseudomonas aeruginosa, Staphylococcus aureus [Song 2014]
- N'-[(1E,2E)-3-(4-nitrophenyl)prop-2-en-1-ylidene]-2,3-dihydro-1,4-benzodioxine-6-carbohydrazide; Bacillus subtilis, Escherichia coli, Pseudomonas aeruginosa, Staphylococcus aureus [Song 2014]
- N'-[(1E,2E)-3-phenylprop-2-en-1-ylidene]-2,3-dihydro-1,4-benzodioxine-2-carbohydrazide; Escherichia coli [Song 2014]
- N'-[(1E,2E)-3-phenylprop-2-en-1-ylidene]-2,3-dihydro-1,4-benzodioxine-5-carbohydrazide; Bacillus subtilis, Escherichia coli, Pseudomonas aeruginosa, Staphylococcus aureus [Song 2014]
- N'-[(1E,2E)-3-phenylprop-2-en-1-ylidene]-2,3-dihydro-1,4-benzodioxine-6-carbohydrazide; Bacillus subtilis, Escherichia coli, Pseudomonas aeruginosa, Staphylococcus aureus [Song 2014]
- N'-[(E)-(3,5-dibromo-2,4-dihydroxyphenyl)methylidene]naphthalene-2-carbohydrazide; Escherichia coli [Wang 2013]
- N'-[(E)-(3,5-dichloro-2-hydroxyphenyl)methylidene]-4-hydroxy-3-methoxybenzohydrazide; Escherichia coli [Wang 2013]
- N-(3-(5-bromo-2-hydroxybenzylideneamino)propyl)-2-hydroxybenzamide; Escherichia coli [Wang 2013]
- N-(3-chlorophenyl)benzenesulfonamide; Plasmodium falciparum [Lee 2009c]
- N-(4-(4-bromophenyl)thiazol-2-yl)-2-(3-chlorophenyl)acetamid the malonyl carboxylate forms hydrogen bonds to the backbone nitrogen of Phe304, inhibitor binding mode, overview; Escherichia coli [Cheng 2013]
- N-(4-[[4-(acetylamino)phenyl]sulfonyl]phenyl)-2-hydroxybenzamide; Plasmodium falciparum [Lee 2009c]
- N-(4-phenyl-1,3-thiazol-2-yl)-5,8-dihydronaphthalene-2-carboxamide; Escherichia coli [Li 2014]
- N-(4-phenyl-1,3-thiazol-2-yl)benzamide; Escherichia coli, Bacillus subtilis, Pseudomonas aeruginosa, Staphylococcus aureus [Cheng 2013, Song 2014, Li 2014]
- N-(4-phenyl-1,3-thiazol-2-yl)morpholine-4-carboxamide; Escherichia coli [Cheng 2013, Li 2014]
- N-(4-phenyl-1,3-thiazol-2-yl)naphthalene-1-carboxamide; Escherichia coli [Cheng 2013, Li 2014]
- N-(4-phenyl-1,3-thiazol-2-yl)naphthalene-2-carboxamide; Escherichia coli [Cheng 2013]
- N-[3,5-bis(trifluoromethyl)phenyl]-4-[[3,5-bis(trifluoromethyl)phenyl]amino]-3-nitrocyclopenta-1,3-diene-1-sulfonamide; Plasmodium falciparum [Lee 2009c]
- N-[3-[(E)-(5-bromo-2-hydroxybenzylidene)amino]propyl]-2-hydroxybenzamide; Escherichia coli [Song 2014]
- N-[4-(4-bromophenyl)-1,3-thiazol-2-yl]-2-(3,4-diethoxyphenyl)acetamide; Escherichia coli [Cheng 2013]
- N-[4-(4-bromophenyl)-1,3-thiazol-2-yl]-2-(3-methoxyphenyl)acetamide; Escherichia coli [Cheng 2013]
- N-[4-(4-bromophenyl)-1,3-thiazol-2-yl]-2-(4-chlorophenyl)acetamide; Escherichia coli [Cheng 2013]
- N-[4-(4-bromophenyl)-1,3-thiazol-2-yl]-2-(4-fluorophenyl)acetamide; Escherichia coli [Cheng 2013]
- N-[4-(4-bromophenyl)-1,3-thiazol-2-yl]-2-phenylacetamide; Escherichia coli [Cheng 2013]
- N-[4-(4-bromophenyl)-1,3-thiazol-2-yl]-3-chlorobenzamide; Escherichia coli [Li 2014]
- N-[4-(4-bromophenyl)-1,3-thiazol-2-yl]-3-ethoxybenzamide; Escherichia coli [Li 2014]
- N-[4-(4-bromophenyl)-1,3-thiazol-2-yl]-3-methoxybenzamide; Escherichia coli [Li 2014]
- N-[4-(4-bromophenyl)-1,3-thiazol-2-yl]-4-chlorobenzamide; Escherichia coli [Li 2014]
- N-[4-(4-bromophenyl)-1,3-thiazol-2-yl]-4-fluorobenzamide; Escherichia coli [Li 2014]
- N-[4-(4-bromophenyl)-1,3-thiazol-2-yl]-5,8-dihydronaphthalene-2-carboxamide; Escherichia coli [Li 2014]
- N-[4-(4-bromophenyl)-1,3-thiazol-2-yl]benzamide; Escherichia coli [Cheng 2013, Li 2014]
- N-[4-(4-bromophenyl)-1,3-thiazol-2-yl]morpholine-4-carboxamide; Escherichia coli [Cheng 2013, Li 2014]
- N-[4-(4-bromophenyl)-1,3-thiazol-2-yl]naphthalene-1-carboxamide; Escherichia coli [Cheng 2013, Li 2014]
- N-[4-(4-bromophenyl)-1,3-thiazol-2-yl]naphthalene-2-carboxamide; Escherichia coli [Cheng 2013]
- N-ethylmaleimide (complete inhibition at 5 mM); Spinacia oleracea [Clough 1992]
- naringenin (naringenin docks more strongly with efKAS III than apigenin, resulting in the intensive hydrogen bond network between naringenin and efKAS III. Only naringenin shows antibacterial activity against Enterococcus faecalis at 0.256 mg/ml); Enterococcus faecalis [Jeong 2007]
- octanoyl-[acyl-carrier protein] (feed-back inhibition of the enzyme via decrease in affinity for acetyl-CoA, inhibition mechanism); Cuphea lanceolata [Brueck 1996]
- octyl-CoA disulfide; Mycobacterium tuberculosis [Alhamadsheh 2007b]
- penicillin G; Escherichia coli [Cheng 2013]
- penicillin G (fitting penicillin G into the active site of Escherichia coli FabH, PDB ID 3IL9); Escherichia coli [Li 2014]
- platencin; Staphylococcus aureus, Yersinia pestis [Wang 2007, Nanson 2015]
- platencin (a dual inhibitor of FabH and FabF/FabB); Escherichia coli [Ramamoorthy 2013]
- platensimycin; Staphylococcus aureus, Yersinia pestis [Wang 2007, Nanson 2015]
- pyridin-4-yloxybenzoic acid; Enterococcus faecalis [Nie 2005]

Enzyme: EC 2.3.1.180: beta-ketoacyl-[acyl-carrier-protein] synthase III.

References:
[Clough 1992] Clough, R.; Matthis, A.L.; Barnum, S.R.; Jaworski, J.G. Purification and characterization of 3-ketoacyl-acyl carrier protein synthase III from spinach. A condensing enzyme utilizing acetyl-coenzyme A to initiate fatty acid synthesis (1992), J. Biol. Chem., 267, 20992-20998.
[Khandekar 2001] Khandekar, S.S.; Gentry, D.R.; Van Aller, G.S.; Warren, P.; Xiang, H.; Silverman, C.; Doyle, M.L.; Chambers, P.A.; Konstantinidis, A.K.; Brandt, M.; Daines, R.A.; Lonsdale, J.T. Identification, substrate specificity, and inhibition of the Streptococcus pneumoniae beta-ketoacyl-acyl carrier protein synthase III (FabH) (2001), J. Biol. Chem., 276, 30024-30030.
[He 2002] He, X.; Reynolds, K.A. Purification, characterization, and identification of novel inhibitors of the beta-ketoacyl-acyl carrier protein synthase III (FabH) from Staphylococcus aureus (2002), Antimicrob. Agents Chemother., 46, 1310-1318.
[He 2004] He, X.; Reeve, A.M.; Desai, U.R.; Kellogg, G.E.; Reynolds, K.A. 1,2-dithiole-3-ones as potent inhibitors of the bacterial 3-ketoacyl acyl carrier protein synthase III (FabH) (2004), Antimicrob. Agents Chemother., 48, 3093-3102.
[Heath 1996] Heath, R.J.; Rock, C.O. Inhibition of beta-ketoacyl-acyl carrier protein synthase III (FabH) by acyl-acyl carrier protein in Escherichia coli (1996), J. Biol. Chem., 271, 10996-11000.
[Choi 2000b] Choi, K.H.; Kremer, L.; Besra, G.S.; Rock, C.O. Identification and substrate specificity of beta-ketoacyl (acyl carrier protein) synthase III (mtFabH) from Mycobacterium tuberculosis (2000), J. Biol. Chem., 275, 28201-28207.
[Nie 2005] Nie, Z.; Perretta, C.; Lu, J.; Su, Y.; Margosiak, S.; Gajiwala, K.S.; Cortez, J.; Nikulin, V.; Yager, K.M.; Appelt, K.; Chu, S. Structure-based design, synthesis, and study of potent inhibitors of beta-ketoacyl-acyl carrier protein synthase III as potential antimicrobial agents (2005), J. Med. Chem., 48, 1596-1609.
[Abbadi 2000b] Abbadi, A.; Brummel, M.; Spener, F. Knockout of the regulatory site of 3-ketoacyl-ACP synthase III enhances short- and medium-chain acyl-ACP synthesis (2000), Plant J., 24, 1-9.
[Brueck 1996] Brueck, F.M.; Brummel, M.; Schuch, R.; Spener, F. In-vitro evidence for feed-back regulation of beta-ketoacyl-acyl carrier protein synthase III in medium-chain fatty acid biosynthesis (1996), Planta, 198, 271-278.
[Alhamadsheh 2007a] Alhamadsheh, M.M.; Waters, N.C.; Huddler, D.P.; Kreishman-Deitrick, M.; Florova, G.; Reynolds, K.A. Synthesis and biological evaluation of thiazolidine-2-one 1,1-dioxide as inhibitors of Escherichia coli beta-ketoacyl-ACP-synthase III (FabH) (2007), Bioorg. Med. Chem. Lett., 17, 879-883.
[Wang 2007] Wang, J.; Kodali, S.; Lee, S.H.; Galgoci, A.; Painter, R.; Dorso, K.; Racine, F.; Motyl, M.; Hernandez, L.; Tinney, E.; Colletti, S.L.; Herath, K.; Cummings, R.; Salazar, O.; Gonzalez, I.; Basilio, A.; Vicente, F.; Genilloud, O.; Pelaez, F.; Jayasuriya, H.; Young, K.; Cully, D.F.; Singh, S.B. Discovery of platencin, a dual FabF and FabH inhibitor with in vivo antibiotic properties (2007), Proc. Natl. Acad. Sci. USA, 104, 7612-7616.
[Jeong 2007] Jeong, K.; Lee, J.; Kim, Y. Homology modeling and docking study of beta-ketoacyl acyl carrier protein synthase III from Enterococcus faecalis (2007), Bull. Korean Chem. Soc., 28, 1335-1340.
[Alhamadsheh 2007b] Alhamadsheh, M.M.; Musayev, F.; Komissarov, A.A.; Sachdeva, S.; Wright, H.T.; Scarsdale, N.; Florova, G.; Reynolds, K.A. Alkyl-CoA disulfides as inhibitors and mechanistic probes for FabH enzymes (2007), Chem. Biol., 14, 513-524.
[Ashek 2007] Ashek, A.; San Juan, A.A.; Cho, S.J. HQSAR study of beta-ketoacyl-acyl carrier protein synthase III (FabH) inhibitors (2007), J. Enzyme Inhib. Med. Chem., 22, 7-14.
[Castillo 2008] Castillo, Y.P.; Perez, M.A. Bacterial beta-ketoacyl-acyl carrier protein synthase III (FabH): an attractive target for the design of new broad-spectrum antimicrobial agents (2008), Mini Rev. Med. Chem., 8, 36-45.
[BRENDA reference 702601] BRENDA reference 702601 
[Lee 2009a] Lee, J.Y.; Jeong, K.W.; Lee, J.U.; Kang, D.I.; Kim, Y. Novel E. coli beta-ketoacyl-acyl carrier protein synthase III inhibitors as targeted antibiotics (2009), Bioorg. Med. Chem., 17, 1506-1513.
[Lee 2009b] Lee, J.Y.; Jeong, K.W.; Shin, S.; Lee, J.U.; Kim, Y. Antimicrobial natural products as beta-ketoacyl-acyl carrier protein synthase III inhibitors (2009), Bioorg. Med. Chem., 17, 5408-5413.
[Li 2009] Li, H.Q.; Shi, L.; Li, Q.S.; Liu, P.G.; Luo, Y.; Zhao, J.; Zhu, H.L. Synthesis of C(7) modified chrysin derivatives designing to inhibit beta-ketoacyl-acyl carrier protein synthase III (FabH) as antibiotics (2009), Bioorg. Med. Chem., 17, 6264-6269.
[Singh 2008] Singh, S.; Soni, L.; Gupta, M.; Prabhakar, Y.; Kaskhedikar, S. QSAR studies on benzoylaminobenzoic acid derivatives as inhibitors of beta-ketoacyl-acyl carrier protein synthase III (2008), Eur. J. Med. Chem., 43, 1071-1080.
[Lee 2009c] Lee, P.J.; Bhonsle, J.B.; Gaona, H.W.; Huddler, D.P.; Heady, T.N.; Kreishman-Deitrick, M.; Bhattacharjee, A.; McCalmont, W.F.; Gerena, L.; Lopez-Sanchez, M.; Roncal, N.E.; Hudson, T.H.; Johnson, J.D.; Prigge, S.T.; Waters, N.C. Targeting the fatty acid biosynthesis enzyme, beta-ketoacyl-acyl carrier protein synthase III (PfKASIII), in the identification of novel antimalarial agents (2009), J. Med. Chem., 52, 952-963.
[Al-Balas 2009] Al-Balas, Q.; Anthony, N.G.; Al-Jaidi, B.; Alnimr, A.; Abbott, G.; Brown, A.K.; Taylor, R.C.; Besra, G.S.; McHugh, T.D.; Gillespie, S.H.; Johnston, B.F.; Mackay, S.P.; Coxon, G.D. Identification of 2-aminothiazole-4-carboxylate derivatives active against Mycobacterium tuberculosis H37Rv and the beta-ketoacyl-ACP synthase mtFabH (2009), PLoS ONE, 4, e5617.
[Wen 2009] Wen, L.; Chmielowski, J.N.; Bohn, K.C.; Huang, J.K.; Timsina, Y.N.; Kodali, P.; Pathak, A.K. Functional expression of Francisella tularensis FabH and FabI, potential antibacterial targets (2009), Protein Expr. Purif., 65, 83-91.
[Du 2010] Du, Y.; Gisselberg, J.E.; Johnson, J.D.; Lee, P.J.; Prigge, S.T.; Bachmann, B.O. Lactococcus lactis fabH, encoding beta-ketoacyl-acyl carrier protein synthase, can be functionally replaced by the Plasmodium falciparum congener (2010), Appl. Environ. Microbiol., 76, 3959-3966.
[Zhang 2011] Zhang, H.J.; Zhu, D.D.; Li, Z.L.; Sun, J.; Zhu, H.L. Synthesis, molecular modeling and biological evaluation of beta-ketoacyl-acyl carrier protein synthase III (FabH) as novel antibacterial agents (2011), Bioorg. Med. Chem., 19, 4513-4519.
[Cheng 2013] Cheng, K.; Xue, J.Y.; Zhu, H.L. Design, synthesis and antibacterial activity studies of thiazole derivatives as potent ecKAS III inhibitors (2013), Bioorg. Med. Chem. Lett., 23, 4235-4238.
[Song 2014] Song, X.; Yang, Y.; Zhao, J.; Chen, Y. Synthesis and antibacterial activity of cinnamaldehyde acylhydrazone with a 1,4-benzodioxan fragment as a novel class of potent beta-ketoacyl-acyl carrier protein synthase III (FabH) inhibitor (2014), Chem. Pharm. Bull., 62, 1110-1118.
[Wang 2013] Wang, Y.; Ma, S. Recent advances in inhibitors of bacterial fatty acid synthesis type II (FASII) system enzymes as potential antibacterial agents (2013), ChemMedChem, 8, 1589-1608.
[Li 2014] Li, J.R.; Li, D.D.; Wang, R.R.; Sun, J.; Dong, J.J.; Du, Q.R.; Fang, F.; Zhang, W.M.; Zhu, H.L. Design and synthesis of thiazole derivatives as potent FabH inhibitors with antibacterial activity (2014), Eur. J. Med. Chem., 75, 438-447.
[Ramamoorthy 2013] Ramamoorthy, D.; Turos, E.; Guida, W.C. Identification of a new binding site in E. coli FabH using molecular dynamics simulations: validation by computational alanine mutagenesis and docking studies (2013), J. Chem. Inf. Model., 53, 1138-1156.
[Shamim 2015] Shamim, A.; Abbasi, S.W.; Azam, S.S. Structural and dynamical aspects of Streptococcus gordonii FabH through molecular docking and MD simulations (2015), J. Mol. Graph. Model., 60, 180-196.
[Nanson 2015] Nanson, J.D.; Himiari, Z.; Swarbrick, C.M.; Forwood, J.K. Structural characterisation of the beta-ketoacyl-acyl carrier protein synthases, FabF and FabH, of Yersinia pestis (2015), Sci. Rep., 5, 14797.
[Meng 2018] Meng, Q.; Liang, H.; Gao, H. Roles of multiple KASIII homologues of Shewanella oneidensis in initiation of fatty acid synthesis and in cerulenin resistance (2018), Biochim. Biophys. Acta, 1863, 1153-1163 .
[Zhou 2017] Zhou, Y.; Yang, Y.S.; Song, X.D.; Lu, L.; Zhu, H.L. Study of Schiff-base-derived with dioxygenated rings and nitrogen heterocycle as potential beta-ketoacyl-acyl carrier protein synthase III (FabH) inhibitors (2017), Chem. Pharm. Bull., 65, 178-185 .
[Cao 2016] Cao, W.; Ma, W.; Zhang, B.; Wang, X.; Chen, K.; Li, Y.; Ouyang, P. Improved pinocembrin production in Escherichia coli by engineering fatty acid synthesis (2016), J. Ind. Microbiol. Biotechnol., 43, 557-566 .
[Alhamadsheh 2008] Alhamadsheh, M.; Waters, N.; Sachdeva, S.; Lee, P.; Reynolds, K. Synthesis and biological evaluation of novel sulfonyl-naphthalene-1,4-diols as FabH inhibitors (2008), Bioorg. Med. Chem. Lett., 18, 6402-6405 .
[Alhamadsheh 2007c] Alhamadsheh, M.; Musayev, F.; Komissarov, A.; Sachdeva, S.; Wright, H.; Scarsdale, N.; Florova, G.; Reynolds, K. Alkyl-CoA disulfides as inhibitors and mechanistic probes for FabH enzymes (2007), Chem. Biol., 14, 513-524 .